Reaction: NAD+ + Coenzyme A + 4-Methyl-2-oxopentanoate <-> NADH + H+ + CO2 + 3-Methylbutanoyl-CoA (SABIO-RK)

Bos taurus: dihydrolipoyllysine-residue (2-methylpropanoyl)transferase (EC 1.2.4.4 2.3.1.168), BCKDHA (P11178), BCKDHB (P21839), DBT (P11181), BCKDHA (P11178). Source: Purification and characterization of branched chain alpha-keto acid dehydrogenase complex of bovine kidney (PMID 283398).
  NAD+ + 4-Methyl-2-oxopentanoate + Coenzyme A => H+ + 3-Methylbutanoyl-CoA + CO2 + NADH; tissue kidney; cofactor Thiamine diphosphate; pH 7.4, 30 °C; concentration(NAD+) 0.0025 M, Km(4-Methyl-2-oxopentanoate) 5e-05 M, concentration(4-Methyl-2-oxopentanoate) 0 to 0.002 M, concentration(Coenzyme A) 0.00013 M, concentration(Thiamine diphosphate) 0.0002 M
Homo sapiens: dihydrolipoyl dehydrogenase (EC 1.2.4.4 2.3.1.168 1.8.1.4).
  NAD+ + Coenzyme A + 4-Methyl-2-oxopentanoate => H+ + CO2 + NADH + 3-Methylbutanoyl-CoA; rate law Michaelis-Menten; pH 7.2, 37 °C; Km(4-Methyl-2-oxopentanoate) 1.43e-05 M, Vmax/Km(4-Methyl-2-oxopentanoate) 0.7117 l g^-1 s^-1, concentration(Coenzyme A) 0.0002 M, Km(Coenzyme A) 2.5e-05 M, Vmax 1.017e-05 mol s^-1 g^-1, Km(NAD+) 4.7e-05 M, concentration(NAD+) 0.001 M
Oryctolagus cuniculus: dihydrolipoyllysine-residue (2-methylpropanoyl)transferase (EC 1.2.4.4 2.3.1.168). Source: Isolation of rabbit liver branched chain alpha-ketoacid dehydrogenase and regulation by phosphorylation (PMID 7142221).
  NAD+ + Coenzyme A + 4-Methyl-2-oxopentanoate => CO2 + 3-Methylbutanoyl-CoA + NADH + H+; tissue liver; cofactor Thiamine diphosphate; rate law Michaelis-Menten; pH 7.5, 30 °C; concentration(4-Methyl-2-oxopentanoate) 0 to 0.0002 M, concentration(Coenzyme A) 0.0004 M, Km(4-Methyl-2-oxopentanoate) 1.5e-05 ± 2e-06 M, Vmax 3.317e-05 ± 1.167e-06 mol s^-1 g^-1, concentration(NAD+) 0.001 M, concentration(Thiamine diphosphate) 0.0004 M
Rattus norvegicus: 3-methyl-2-oxobutanoate dehydrogenase (2-methylpropanoyl-transferring) (EC 1.2.4.4), Bckdha (P11960), Bckdhb (P35738). Source: Roles of amino acid residues surrounding phosphorylation site 1 of branched-chain alpha-ketoacid dehydrogenase (BCKDH) in catalysis and phosphorylation site recognition by BCKDH kinase (PMID 8537366).
  NAD+ + 4-Methyl-2-oxopentanoate + Coenzyme A => 3-Methylbutanoyl-CoA + CO2 + H+ + NADH; cofactor Thiamine diphosphate; rate law Michaelis-Menten; recombinant; kcat/Km(4-Methyl-2-oxopentanoate) 1.88e+05 M^-1 s^-1, Km(4-Methyl-2-oxopentanoate) 6.8e-05 ± 1.5e-05 M, Vmax 8e-05 mol s^-1 g^-1, kcat 12.8 s^-1
  NAD+ + Coenzyme A + 4-Methyl-2-oxopentanoate => H+ + CO2 + NADH + 3-Methylbutanoyl-CoA; cofactor Thiamine diphosphate; kcat 13.2 s^-1, kcat/Km(alpha-Ketoisocaproate) 6.7e+04 M^-1 s^-1, Km(alpha-Ketoisocaproate) 0.00019 ± 2.5e-05 M, Vmax 8.333e-05 mol s^-1 g^-1
Rattus norvegicus: dihydrolipoyllysine-residue (2-methylpropanoyl)transferase (EC 1.2.4.4 2.3.1.168).
  Coenzyme A + 4-Methyl-2-oxopentanoate + NAD+ => CO2 + NADH + H+ + 3-Methylbutanoyl-CoA; rate law Competitive inhibition; pH 7.5, 30 °C; Ki(3-Methylbutanoyl-CoA) 1.36e-05 ± 2.1e-06 M, concentration(unknown compound) 1.667e-07 to 6.667e-07 katal l^-1, concentration(Coenzyme A) 5.5e-06 to 0.000425 M, concentration(4-Methyl-2-oxopentanoate) 0.00015 M, concentration(Mg2+) 0.0018 M, Km(Coenzyme A) 1.01e-05 ± 1.2e-06 M, concentration(3-Methylbutanoyl-CoA) 0 to 8.28e-05 M, concentration(NAD+) 0.001 M, concentration(Thiamine diphosphate) 0.0004 M
Rattus norvegicus: dihydrolipoyllysine-residue (2-methylpropanoyl)transferase (EC 1.2.4.4 2.3.1.168), Bckdha (P11960), Bckdhb (P35738). Source: Branched chain 2-oxo-acid dehydrogenase complex of rat liver (PMID 658436).
  NAD+ + 4-Methyl-2-oxopentanoate + Coenzyme A => 3-Methylbutanoyl-CoA + NADH + CO2 + H+; tissue liver; activated by Mg2+; cofactor Thiamine diphosphate; rate law Michaelis-Menten; pH 7.5, 30 °C; Vmax 3.033e-10 ± 8.667e-12 mol/s, concentration(unknown compound) 1.667e-07 to 6.667e-07 katal l^-1, concentration(Thiamine diphosphate) 0.0004 M, Km(4-Methyl-2-oxopentanoate) 1.46e-05 ± 1.7e-06 M, concentration(4-Methyl-2-oxopentanoate) 1e-05 to 0.0002 M, concentration(Mg2+) 0.0018 M, concentration(Coenzyme A) 0.0004 M, concentration(NAD+) 0.001 M
  NAD+ + Coenzyme A + 4-Methyl-2-oxopentanoate => H+ + NADH + CO2 + 3-Methylbutanoyl-CoA; tissue liver; activated by Mg2+; cofactor Thiamine diphosphate; rate law Competitive product inhibition; pH 7.5, 30 °C; concentration(NADH) 0 to 0.000174 M, Km(NAD+) 4.23e-05 ± 1.9e-06 M, concentration(4-Methyl-2-oxopentanoate) 0.00015 M, concentration(NAD+) 2.5e-05 to 0.00062 M, Ki(NADH) 1.8e-05 ± 1e-06 M, concentration(Mg2+) 0.0018 M, concentration(Coenzyme A) 0.00018 M, concentration(Thiamine diphosphate) 0.0004 M, concentration(unknown compound) 1.667e-07 to 6.667e-07 katal l^-1
Rattus norvegicus: dihydrolipoyl dehydrogenase (EC 1.2.4.4 2.3.1.168 1.8.1.4), Bckdha (P11960), Bckdhb (P35738), Dbt (Q99PU6), Dld (Q6P6R2), Bckdha (P11960). Source: Purification, resolution, and reconstitution of rat liver branched-chain alpha-keto acid dehydrogenase complex (PMID 3571202).
  Coenzyme A + 4-Methyl-2-oxopentanoate + NAD+ => 3-Methylbutanoyl-CoA + NADH + CO2 + H+; tissue liver; cofactor Thiamine diphosphate; rate law Michaelis-Menten; pH 7.2, 37 °C; concentration(4-Methyl-2-oxopentanoate) 0 to 0.0001 M, concentration(unknown compound) 8.334e-05 katal l^-1, Vmax 3.167e-05 katal g^-1, concentration(unknown compound) 0.0012 mg/ml, concentration(Thiamine diphosphate) 0.0002 M, concentration(unknown compound) 0.0038 mg/ml, concentration(Coenzyme A) 0.0002 M, Km(4-Methyl-2-oxopentanoate) 1.1e-05 M, concentration(NAD+) 0.001 M
Sus scrofa: dihydrolipoyl dehydrogenase (EC 1.2.4.1 2.3.1.12 1.8.1.4), PDHA1 (P29804), DLD (P09623). Source: Mammalian alpha-keto acid dehydrogenase complexes. IV. Substrate specificities and kinetic properties of the pig heart pyruvate and 2-oxyoglutarate dehydrogenase complexes (PMID 5812959).
  4-Methyl-2-oxopentanoate + Coenzyme A + NAD+ => NADH + CO2 + H+ + 3-Methylbutanoyl-CoA; tissue heart muscle; inhibited by alpha-Ketovaline; cofactor Ca2+, Thiamine diphosphate; rate law Competitive inhibition; 25 °C; concentration(Ca2+) 0.0005 M, concentration(Coenzyme A) 4e-05 M, Ki(alpha-Ketovaline) 0.0054 M, concentration(NAD+) 0.0003 M
  Coenzyme A + 4-Methyl-2-oxopentanoate + NAD+ => NADH + 3-Methylbutanoyl-CoA + H+ + CO2; tissue heart muscle; inhibited by 3-Methyl-2-oxopentanoate; cofactor Ca2+, Thiamine diphosphate; rate law Competitive inhibition; 25 °C; Ki(3-Methyl-2-oxopentanoate) 0.033 M, concentration(Coenzyme A) 4e-05 M, concentration(NAD+) 0.0003 M, concentration(Ca2+) 0.0005 M
  4-Methyl-2-oxopentanoate + NAD+ + Coenzyme A => 3-Methylbutanoyl-CoA + H+ + NADH + CO2; tissue heart muscle; cofactor Thiamine diphosphate, Ca2+; 25 °C; concentration(Ca2+) 0.0005 M, Km(4-Methyl-2-oxopentanoate) 0.01 M, concentration(Coenzyme A) 4e-05 M, concentration(NAD+) 0.0003 M